Igf2bp3 (MGI:MGI:1890359)
GO-CAM causal activity model. Organism: Mus musculus.

Annotated activities:
- Igf2bp3 has protein binding; input Pcbp2 [physical interaction: PMID 8871564]